Type: protein
Organism: Homo sapiens

Curated causal relations that act on it:
1. EGFR (Epidermal growth factor receptor) up-regulates [this protein] by phosphorylation.
  Evidence (PMID 10805725; Homo sapiens, A-431 cell): The n-terminal region of pi3k-c2beta was found to selectively interact with the egf receptor in vitro, suggesting that it mediates the association of this pi3k with the receptor.
2. CH5132799 (chemical) down-regulates [this protein] by chemical inhibition.
  Evidence (Other; Homo sapiens; Selleck)
3. PI-103 (chemical) down-regulates [this protein] by chemical inhibition.
  Evidence (Other; Homo sapiens; Selleck)
4. TRIM27 (Zinc finger protein RFP) down-regulates [this protein] by ubiquitination.
  Evidence (PMID 22128329; Homo sapiens): We now show that trim27 functions as an e3 ligase and mediates lysine 48 polyubiquitination of pi3kc2_, leading to a decrease in pi3k enzyme activity.

Regulated entity: PIK3C2B
Identifier: O00750
Protein name: Phosphatidylinositol 4-phosphate 3-kinase C2 domain-containing subunit beta